LPS lipid A biosynthesis in Shewanella loihica (strain ATCC BAA-1088 / PV-4)

Class: Bacterial outer membrane biogenesis

Member: Bifunctional protein GlmU, gene glmU (Shew_3842), UniProt A3QJQ7, EC 2.7.7.23, 2.3.1.157
  alpha-D-glucosamine 1-phosphate + acetyl-CoA = N-acetyl-alpha-D-glucosamine 1-phosphate + CoA + H(+) [RHEA:13725]
  N-acetyl-alpha-D-glucosamine 1-phosphate + UTP + H(+) = UDP-N-acetyl-alpha-D-glucosamine + diphosphate [RHEA:13509]
  Cofactors: Mg(2+)
  Location: Cytoplasm
  Evidence for the pathway: by sequence model
Member: Lipid-A-disaccharide synthase, gene lpxB (Shew_2622), UniProt A3QG90, EC 2.4.1.182
  a lipid X + a UDP-2-N,3-O-bis[(3R)-3-hydroxyacyl]-alpha-D-glucosamine = a lipid A disaccharide + UDP + H(+) [RHEA:67828]
  Evidence for the pathway: by sequence model
